A compound

Properties:
* Formula: C12H6Cl4
* Exact mass: 289.9224
* Mol weight: 291.988

Name of this compound: 2,2',4,5-Tetrachlorobiphenyl
KEGG compound C14360
Also called: PCB 48

Cross-references:
* CAS: 70362-47-9
* PubChem: 17395360
* ChEBI: 34205
* NIKKAJI: J209.081C
